ArgR regulon
Actinobacillus pleuropneumoniae serovar 7 str. AP76, RegPrecise 3

Biological process: Arginine biosynthesis
Effector: Arginine
Regulator family: ArgR
Regulator locus tag: APP7_1346
Regulog: ArgR - Pasteurellales
Regulator type: Transcription factor
Regulation mode: repressor (activator)
Size: 11 genes in 5 operons
Method: comparative genomics reconstruction; positions are relative to the first gene's start codon

Regulated operons:
Operon artP-artI-artQ-artM
  Site: CTTGCATAATTATGCAAT at -67 (score 5)
  artP (APP7_1406): Arginine ABC transporter, ATP-binding protein
  artI (APP7_1405): Arginine ABC transporter, substrate-binding protein ArtI
  artQ (APP7_1404): Arginine ABC transporter, permease protein 1
  artM (APP7_1403): Arginine ABC transporter, permease protein 2
Operon argC-argB-argD
  Sites: TTTGATTAATTATTCACT at -107 (score 5); TGTGAATTTTTATTCTGT at -86 (score 4.6)
  argC (APP7_0243): N-acetyl-gamma-glutamyl-phosphate reductase (EC 1.2.1.38)
  argB (APP7_0244): Acetylglutamate kinase (EC 2.7.2.8)
  argD (APP7_0245): Acetylornithine aminotransferase (EC 2.6.1.11)
Operon argH
  Sites: AATAGATAATTATTGAAT at -103 (score 4.2); TCTGCATATTTATGCAAA at -82 (score 4.8)
  argH (APP7_1238): Argininosuccinate lyase (EC 4.3.2.1)
Operon argR-yfcH
  Site: AATAAACTAATATTTATA at -117 (score 4.1)
  argR (APP7_1346): Arginine metabolism transcriptional regulator ArgR
  yfcH (APP7_1345): Conserved hypothetical protein
Operon argA
  Sites: TACAAATTTTAATTCAAT at -79 (score 4.3); ATTGCATAAATATTCATT at -58 (score 5.4)
  argA (APP7_0740): N-acetylglutamate synthase (EC 2.3.1.1)
